# Gibberellin A8-catabolite
KEGG compound C11870

## Properties
Formula: C19H22O7
Exact mass: 362.1366
Mol weight: 362.3738

## Reactions
Gibberellin A8 <=> Gibberellin A8-catabolite (R06345, EC 1.14.11.13)

## Pathways
Diterpenoid biosynthesis (map00904)

## Classification
Lipids > PR  Prenol lipids > PR01 Isoprenoids > PR0104 C20 isoprenoids (diterpenes) > PR010417 Gibberellins
Phytochemical compounds > Terpenoids > Diterpenoids (C20) > Gibberellins

## Cross-references
CAS: 78791-79-4
PubChem: 14032
ChEBI: 29604
LIPIDMAPS: LMPR0104170027
3DMET: B04349
NIKKAJI: J2.777.649C
